LldR regulon
Burkholderia sp. 383, RegPrecise 3

Biological process: Lactate utilization
Effector: L-lactate
Regulator family: GntR/Others
Regulator locus tag: Bcep18194_A6080
Regulog: LldR - Burkholderia
Regulator type: Transcription factor
Regulation mode: repressor
Size: 5 genes in 2 operons
Method: comparative genomics reconstruction; positions are relative to the first gene's start codon

Regulated operons:
- lldR. Site: AATTGGTTGGGCCAATC at -50 (score 5.3). Genes: lldR (Bcep18194_A6080): Lactate-responsive regulator LldR, GntR family.
- lldE-lldG-lldF-lldP. Site: GATTGGCCCAACCAATT at -101 (score 5.9). Genes: lldE (Bcep18194_A6081): L-lactate dehydrogenase, Fe-S oxidoreductase subunit LldE; lldG (Bcep18194_A6082): L-lactate dehydrogenase, subunit LldG; lldF (Bcep18194_A6083): L-lactate dehydrogenase, Iron-sulfur cluster-binding subunit LldF; lldP (Bcep18194_A6084): L-lactate permease.
